Pathway: L-phenylalanine degradation
Organism: Pseudomonas sp. (strain P.J. 874)

Class: Amino-acid degradation

Sub-pathway: acetoacetate and fumarate from L-phenylalanine
Step 3 of 6: 4-hydroxyphenylpyruvate dioxygenase, gene hpd, UniProt P80064, EC 1.13.11.27
  3-(4-hydroxyphenyl)pyruvate + O2 = homogentisate + CO2 [RHEA:16189]
  Cofactors: Fe cation
